Vitamin K 3
Cricetulus griseus, Comparative Toxicogenomics Database, MeSH D024483

Vitamin K 3 results in decreased expression of protein:
- NCF2 (PMID 21843500)

Vitamin K 3 results in increased expression of protein:
- NOS2 (PMID 21843500)

Effects on cell and tissue processes:
- Vitamin K 3 results in decreased glutathione biosynthetic process, in Lung, Cell Line (PMID 24590062)
- Vitamin K 3 affects positive regulation of protein kinase activity, in Fibroblasts, Cell Line (PMID 7851416)
- Vitamin K 3 results in increased reactive oxygen species metabolic process, in Lung, Cell Line (PMID 24590062)
